Published model iMA945: Respiration
Organism: an organism that the file does not name
2 reactions.
The model file names no subsystems; reactions are grouped by the subsystem or pathway that their identifiers have in BiGG, VMH, KEGG or MetaCyc, so a group may be only a fragment of its pathway.

1. polyphosphate kinase
   atp + ppi <-> adp + pppi  (cytoplasm)

2. polyphosphate kinase
   atp + pi <-> adp + ppi  (cytoplasm)